Data on one enzyme class from the literature (BRENDA) (part 6 of 7)
Reaction: S-adenosyl-L-methionine + guanine37 in tRNA = S-adenosyl-L-homocysteine + N1-methylguanine37 in tRNA

Function (continued):
- physiological function (while the greatest majority of the tRNA modifying enzymes are nonessential for life, acting for example as a chaperone to modulate tRNA activity, a very small number of these enzymes are absolutely required for cell growth and survival. TrmD is an example of one of these essential enzymes, responsible for methyl transfer from AdoMet to the N1 position of the G37 base to synthesize m1G37 on tRNA. The methylated m1G37 is on the 3?-side of the anticodon, and it is necessary for suppressing tRNA frameshifting during protein synthesis on the ribosome TrmD is an S-adenosyl methionine (AdoMet)-dependent methyl transferase that synthesizes the methylated m1G37 in tRNA. TrmD is specific to and essential for bacterial growth, and it is fundamentally distinct from its eukaryotic and archaeal counterpart Trm5. TrmD is unusual by using a topological protein knot to bind AdoMet. Despite its restricted mobility, the TrmD knot has complex dynamics necessary to transmit the signal of AdoMet binding to promote tRNA binding and methyl transfer. TrmD is unique among AdoMet-dependent methyl transferases in that it requires Mg2+ in the catalytic mechanism. The Mg2+ dependence is important for regulating Mg2+ transport to Salmonella for survival of the pathogen in the host cell. The trefoil knot of TrmD is required for the catalytic mechanism in three ways. Synthesis of m1G37-tRNA by TrmD is a posttranscriptional event); Salmonella enterica subsp. enterica serovar Typhimurium [Hou 2017]
- physiological function (while the greatest majority of the tRNA modifying enzymes are nonessential for life, acting for example as a chaperone to modulate tRNA activity, a very small number of these enzymes are absolutely required for cell growth and survival. TrmD is an example of one of these essential enzymes, responsible for methyl transfer from AdoMet to the N1 position of the G37 base to synthesize m1G37 on tRNA. TrmD is an S-adenosyl methionine (AdoMet)-dependent methyl transferase that synthesizes the methylated m1G37 in tRNA. TrmD is specific to and essential for bacterial growth, and it is fundamentally distinct from its eukaryotic and archaeal counterpart Trm5. TrmD is unusual by using a topological protein knot to bind AdoMet. Despite its restricted mobility, the TrmD knot has complex dynamics necessary to transmit the signal of AdoMet binding to promote tRNA binding and methyl transfer. TrmD is unique among AdoMet-dependent methyl transferases in that it requires Mg2+ in the catalytic mechanism); Aquifex aeolicus [Hou 2017]
- physiological function (while the greatest majority of the tRNA modifying enzymes are nonessential for life, acting for example as a chaperone to modulate tRNA activity, a very small number of these enzymes are absolutely required for cell growth and survival. TrmD is an example of one of these essential enzymes, responsible for methyl transfer from AdoMet to the N1 position of the G37 base to synthesize m1G37 on tRNA. TrmD is an S-adenosyl methionine (AdoMet)-dependent methyl transferase that synthesizes the methylated m1G37 in tRNA. TrmD is specific to and essential for bacterial growth, and it is fundamentally distinct from its eukaryotic and archaeal counterpart Trm5. TrmD is unusual by using a topological protein knot to bind AdoMet. Despite its restricted mobility, the TrmD knot has complex dynamics necessary to transmit the signal of AdoMet binding to promote tRNA binding and methyl transfer. TrmD is unique among AdoMet-dependent methyl transferases in that it requires Mg2+ in the catalytic mechanism. The trefoil knot of TrmD is required for the catalytic mechanism in three ways. Synthesis of m1G37-tRNA by TrmD is a posttranscriptional event); Escherichia coli, Haemophilus influenzae [Hou 2017]

Expression:
- up-regulated (cells expressing the native trmD show more than a 6fold activation of transcription upon switching from high to low Mg2+ media, whereas cells expressing a S88L mutant trmD show less than a 2fold activation. For cells expressing the native trmD, the level of Mg2+ modulates the level of TrmD-dependent m1G37-tRNA synthesis, which in turn modulates the speed of ribosomal translation of m1G37-dependent codons in the 5'-leader ORF. At high Mg2+, TrmD is active and the abundantly synthesized m1G37-tRNA facilitates ribosomal translation through the 5'-leader ORF); Salmonella enterica subsp. enterica serovar Typhimurium [Hou 2019]

Localisation:
- cytoplasm; Saccharomyces cerevisiae [Lee 2007]
- mitochondrial matrix; Saccharomyces cerevisiae [Lee 2007]
- mitochondrion; Homo sapiens [Powell 2015]
- mitochondrion (TbTRM5 localizes to nucleus and mitochondrion); Trypanosoma brucei brucei [Paris 2013]
- nucleus; Arabidopsis thaliana [Jin 2019]
- nucleus (TbTRM5 localizes to nucleus and mitochondrion); Trypanosoma brucei brucei [Paris 2013]

Source tissue:
- 85°C is the optimal growth temperature; Methanocaldococcus jannaschii [Christian 2010b]
- rosette leaf; Arabidopsis thaliana [Jin 2019]
- seedling; Arabidopsis thaliana [Jin 2019]

Variants:
- attempts to construct a PA14_15990/trmD mutant in Pseudomonas aeruginosa strain PA14 using homologous recombination are not successful, due to the fact that the enzyme is essential in Pseudomonas aeruginosa. A temperature-sensitive allele of a Pseudomonas replicon, mSFts1 is used, to regulate expression of extra chromosomal trmD. Wild-type strain PA14 containing pBBR-trmD-mSFts1 and the trmD conditional knockout strain (trmD::Gm/pBBR-trmD-mSFts1) are both grown at a permissive temperature to maintain the stability of the plasmid (28 and 37°C) or at a non-permissive temperature to cause plasmid loss (46°C). The growth of the trmD conditional knockout strain at the permissive temperature is similar to wild-type PA14, while growth of the knockout strain is no longer observed at the non-permissive temperature; Pseudomonas aeruginosa [Jaroensuk 2019]
- construction of the D1-truncated PaTrm5b73-330 mutant using full-length Trm5b as the template; Pyrococcus abyssi [Wu 2017]
- generation of T-DNA insertion attrm5a deletion mutants, phenotypes, overview; Arabidopsis thaliana [Jin 2019]
- generation of enzyme knockout lines using a TbTRM5 RNAi plasmid in procyclic Trypanosoma brucei 29-13 cells; Trypanosoma brucei brucei [Paris 2013]
- identification of TRMT5 enzyme mutants in patients, the loss of m1G37 does not appear to impact tRNA stability, phenotype, overview; Homo sapiens [Powell 2015]
- proline at position 267 is a critical residue for catalysis, because substitution of this residue severely decreases kcat of the methylation reaction in steady-state kinetic analysis. However, substitution of P267 has milder effect on Km and little effect on Kd of either substrate. Because P267 has no functional side chain that can directly participate in the chemistry of methyl transfer, we suggest that its role in catalysis is to stabilize conformations of enzyme and substrates for proper alignment of reactive groups at the enzyme active site. Sequence analysis shows that P267 is embedded in a peptide motif that is conserved among the Trm5 family, but absent from the TrmD family, supporting the notion that the two families are descendants of unrelated protein structures; Methanocaldococcus jannaschii [Christian 2006]
- structure-guided mutational analysis of HsTrm5 in comparison to the archaeal enzyme from Methanococcus jannaschii, MjTrm5, overview. Validation of the MjTrm5 ternary structure as a useful model for HsTrm5; Homo sapiens [Christian 2013]
- the m.4435A->G mutation introduces an m1G37 modification of tRNAMet, altering its structure and function. Primer extension and methylation activity assays indeed confirm that the m.4435A3G mutation creates a tRNA methyltransferase 5 (TRMT5)-catalyzed m1G37 modification of tRNAMet; Methanocaldococcus jannaschii [Zhou 2018]
- A202S (Km/Vmax for tRNA is 2fold higher than wild-type value); Escherichia coli [Elkins 2003]
- A25S (Km/Vmax for tRNA is 2.9fold higher than wild-type value); Escherichia coli [Elkins 2003]
- A70S (Km/Vmax for tRNA is 4fold higher than wild-type value); Escherichia coli [Elkins 2003]
- C112A (Km/Vmax for tRNA is 7.6fold higher than wild-type value); Escherichia coli [Elkins 2003]
- C20S (the C20S mutant protein forms a dimer structure even though it is missing the Cys20Cys20 disulfide bond between its two subunits. Incubation at 85°C for 20 min causes the precipitation of more than half of the C20S protein, while more than 70% of the wild-type enzyme is soluble at that temperature. Methyl-transfer activity of the C20S mutant protein is slightly less than that of the wild-type enzyme at 70°C. Comparison of the CD-spectra of wild-type and C20S proteins reveals that some of the alpha-helices in the C20S mutant protein are less tightly packed than the alpha-helices of the wild-type enzyme at 70°C); Aquifex aeolicus [Toyooka 2008]
- C301S/C308S/C326S (site-directed mutagenesis); Pyrococcus abyssi [Wang 2016]
- D119A (inactive mutant enzyme); Escherichia coli [Elkins 2003]
- D128A (inactive mutant enzyme); Escherichia coli [Elkins 2003]
- D135A (inactive mutant enzyme); Escherichia coli [Elkins 2003]
- D169A (inactive mutant enzyme); Escherichia coli [Elkins 2003]
- D169E (Km/Vmax for tRNA is 1.4fold higher than wild-type value); Escherichia coli [Elkins 2003]
- D201A (59% activity realtive to the wild-type); Methanocaldococcus jannaschii [Christian 2004]
- D223A (6.2% activity realtive to the wild-type); Methanocaldococcus jannaschii [Christian 2004]
- D223A (kcat/Km for guanine37 in Methanocaldococcus jannaschii tRNACys is 1% of the wild-type value); Methanocaldococcus jannaschii [Christian 2006]
- D223A (site-directed mutagenesis, the mutant shows altered single turnover kinetics compared to the wild-type enzyme); Methanocaldococcus jannaschii [Christian 2010b]
- D223E (site-directed mutagenesis, the mutant shows altered single turnover kinetics compared to the wild-type enzyme); Methanocaldococcus jannaschii [Christian 2010b]
- D223L (site-directed mutagenesis, the mutant shows complete loss of activity); Methanocaldococcus jannaschii [Christian 2010b]
- D223N (site-directed mutagenesis, the mutant shows complete loss of activity); Methanocaldococcus jannaschii [Christian 2010b]
- D243A (site-directed mutagenesis, substrate binding compared to wild-type enzyme); Pyrococcus abyssi [Wang 2017]
- D275A (site-directed mutagenesis, the mutation leads to significantly reduced activity); Homo sapiens [Christian 2013]
- D50A (Km/Vmax for tRNA is 4fold higher than wild-type value); Escherichia coli [Elkins 2003]
- E116A (Km/Vmax for tRNA is 2fold higher than wild-type value); Escherichia coli [Elkins 2003]
- E130A (Km/Vmax for tRNA is 2fold higher than wild-type value); Escherichia coli [Elkins 2003]
- E142A (Km/Vmax for tRNA is 3.1fold higher than wild-type value); Escherichia coli [Elkins 2003]
- E173A (site-directed mutagenesis, the mutant shows 9 and 26% of wild-type activity for imG and imG2 formation, respectively); Pyrococcus abyssi [Urbonavicius 2016]
- E185A (site-directed mutagenesis, the mutant shows complete loss of activity); Methanocaldococcus jannaschii [Christian 2010b]
- E185D (site-directed mutagenesis, the mutant shows altered single turnover kinetics compared to the wild-type enzyme); Methanocaldococcus jannaschii [Christian 2010b]
- E185Q (site-directed mutagenesis, the mutant shows altered single turnover kinetics compared to the wild-type enzyme); Methanocaldococcus jannaschii [Christian 2010b]
- E213A (site-directed mutagenesis, inactive mutant); Pyrococcus abyssi [Urbonavicius 2016]
- E213A (site-directed mutagenesis, substrate binding compared to wild-type enzyme); Pyrococcus abyssi [Wang 2017]
- E288A (site-directed mutagenesis, the mutation at the general base position leads to highly reduced activity); Homo sapiens [Christian 2013]
- E394K (site-directed mutagenesis, the mutation facilitates enzyme expression in Escherichia coli); Homo sapiens [Christian 2013]
- F165A (site-directed mutagenesis, inactive mutant); Pyrococcus abyssi [Urbonavicius 2016]
- G113A (Km/Vmax for tRNA is 5.3fold higher than wild-type value); Escherichia coli [Elkins 2003]
- G117A (inactive mutant enzyme); Escherichia coli [Elkins 2003]
- G134A (Km/Vmax for tRNA is 6.8fold higher than wild-type value); Escherichia coli [Elkins 2003]
- G140A (Km/Vmax for tRNA is 8.5fold higher than wild-type value); Escherichia coli [Elkins 2003]
- G141A (Km/Vmax for tRNA is 1.5fold lower than wild-type value); Escherichia coli [Elkins 2003]
- G189A (Km/Vmax for tRNA is 8fold higher than wild-type value); Escherichia coli [Elkins 2003]
- G205A/G207A (12.3% activity realtive to the wild-type); Methanocaldococcus jannaschii [Christian 2004]
- G205A/G207A (kcat/Km for guanine37 in Methanocaldococcus jannaschii tRNACys is 3% of the wild-type value); Methanocaldococcus jannaschii [Christian 2006]
- G55A (Km/Vmax for tRNA is 4.8fold higher than wild-type value); Escherichia coli [Elkins 2003]
- G59A (inactive mutant enzyme); Escherichia coli [Elkins 2003]
- G91A (inactive mutant enzyme); Escherichia coli [Elkins 2003]
- H128A (site-directed mutagenesis, substrate binding compared to wild-type enzyme); Pyrococcus abyssi [Wang 2017]
- H180A (Km/Vmax for tRNA is 5 fold higher than wild-type value); Escherichia coli [Elkins 2003]
- H289A (site-directed mutagenesis, the mutation C-terminally adjacent to the general base does not affect the enzyme activity); Homo sapiens [Christian 2013]
- H289R (site-directed mutagenesis, the mutation C-terminally adjacent to the general base does not affect the enzyme activity); Homo sapiens [Christian 2013]
- I204A (inactive mutant enzyme); Escherichia coli [Elkins 2003]
- K137A (site-directed mutagenesis, the mutant shows altered single turnover kinetics compared to the wild-type enzyme); Methanocaldococcus jannaschii [Christian 2010b]
- K318A (site-directed mutagenesis, the mutant shows altered single turnover kinetics compared to the wild-type enzyme); Methanocaldococcus jannaschii [Christian 2010b]
- L138A (Km/Vmax for tRNA is 1,7fold higher than wild-type value); Escherichia coli [Elkins 2003]
- L196A (inactive mutant enzyme); Escherichia coli [Elkins 2003]
- L197A (inactive mutant enzyme); Escherichia coli [Elkins 2003]
- M261L (site-directed mutagenesis, the single M261L substitution that recapitulates the archaeal residue minimizes the 27-kDa protease product upon enzyme expression in Escherichia coli, indicating improved stability); Homo sapiens [Christian 2013]
- M261L/T261I (site-directed mutagenesis, the double M261L substitution also shows improved stability); Homo sapiens [Christian 2013]
- M386V (naturally occuring TRMT5 mutation, the mutant shows diminished G37 modification of a mitochondrial tRNA and a pathogenic phenotype); Homo sapiens [Powell 2015]
- M60A (Km/Vmax for tRNA is 2.7fold higher than wild-type value); Escherichia coli [Elkins 2003]
- N225A (kcat/Km for guanine37 in Methanocaldococcus jannaschii tRNACys is 5% of the wild-type value); Methanocaldococcus jannaschii [Christian 2006]
- N265A (11.2% activity realtive to the wild-type); Methanocaldococcus jannaschii [Christian 2004]
- N265A (kcat/Km for guanine37 in Methanocaldococcus jannaschii tRNACys is 1% of the wild-type value); Methanocaldococcus jannaschii [Christian 2006]
- N265A (site-directed mutagenesis, the mutant shows altered single turnover kinetics compared to the wild-type enzyme); Methanocaldococcus jannaschii [Christian 2010b]
- N265H (site-directed mutagenesis, the mutant shows altered single turnover kinetics compared to the wild-type enzyme); Methanocaldococcus jannaschii [Christian 2010b]
- N265Q (site-directed mutagenesis, the mutant shows altered single turnover kinetics compared to the wild-type enzyme); Methanocaldococcus jannaschii [Christian 2010b]
- P184A (inactive mutant enzyme); Escherichia coli [Elkins 2003]
- P193A (inactive mutant enzyme); Escherichia coli [Elkins 2003]
- P226A (kcat/Km for guanine37 in Methanocaldococcus jannaschii tRNACys is 6% of the wild-type value); Methanocaldococcus jannaschii [Christian 2006]
- P260N (site-directed mutagenesis, the mutant shows no and 114% of wild-type activity for imG and imG2 formation, respectively); Pyrococcus abyssi [Urbonavicius 2016]
- P262A (site-directed mutagenesis, the mutant shows 5 and 8% of wild-type activity for imG and imG2 formation, respectively); Pyrococcus abyssi [Urbonavicius 2016]
- P267A (1.3% activity realtive to the wild-type); Methanocaldococcus jannaschii [Christian 2004]
- P267A (kcat/Km for guanine37 in Methanocaldococcus jannaschii tRNACys is 0.1% of the wild-type value); Methanocaldococcus jannaschii [Christian 2006]
- P267A (site-directed mutagenesis, the mutant shows altered single turnover kinetics compared to the wild-type enzyme); Methanocaldococcus jannaschii [Christian 2010b]
- P53A (Km/Vmax for tRNA is 2fold higher than wild-type value); Escherichia coli [Elkins 2003]
- R114A (inactive mutant enzyme); Escherichia coli [Elkins 2003]
- R121A (inactive mutant enzyme); Escherichia coli [Elkins 2003]
- R133A (site-directed mutagenesis, substrate binding compared to wild-type enzyme); Pyrococcus abyssi [Wang 2017]
- R134A (site-directed mutagenesis, the mutant shows 2 and 4% of wild-type activity for imG and imG2 formation, respectively); Pyrococcus abyssi [Urbonavicius 2016]
- R135A (site-directed mutagenesis, substrate binding compared to wild-type enzyme); Pyrococcus abyssi [Wang 2017]
- R144A (kcat/Km for guanine37 in Methanocaldococcus jannaschii tRNACys is 6% of the wild-type value); Methanocaldococcus jannaschii [Christian 2006]
- R145A (site-directed mutagenesis, the mutant shows altered single turnover kinetics compared to the wild-type enzyme); Methanocaldococcus jannaschii [Christian 2010b]
- R154A (inactive mutant enzyme); Escherichia coli [Elkins 2003]
- R174A (site-directed mutagenesis, substrate binding compared to wild-type enzyme); Pyrococcus abyssi [Wang 2017]
- R174A (site-directed mutagenesis, the mutant shows 8 and 69% of wild-type activity for imG and imG2 formation, respectively); Pyrococcus abyssi [Urbonavicius 2016]
- R181A (site-directed mutagenesis, the mutant shows altered single turnover kinetics compared to the wild-type enzyme); Methanocaldococcus jannaschii [Christian 2010b]
- R186A (site-directed mutagenesis, the mutant shows altered single turnover kinetics compared to the wild-type enzyme); Methanocaldococcus jannaschii [Christian 2010b]
- R208A (inactive mutant enzyme); Escherichia coli [Elkins 2003]
- R215A (Km/Vmax for tRNA is 5fold higher than wild-type value); Escherichia coli [Elkins 2003]
- R219A (Km/Vmax for tRNA is 4fold higher than wild-type value); Escherichia coli [Elkins 2003]
- R291H (naturally occuring TRMT5 mutation, the mutant shows diminished G37 modification of a mitochondrial tRNA and a pathogenic phenotype); Homo sapiens [Powell 2015]
- S132A (Km/Vmax for tRNA is 1.5fold higher than wild-type value); Escherichia coli [Elkins 2003]
- S88L (mutant trmD harbors a mutation near the AdoMet binding site, the mutation prevents the enzyme from binding to the methyl donor and from performing the Mg2C-dependent methyl transfer. The reported observation supports a model of codon-specific translation in the 5'-leader ORF); Salmonella enterica subsp. enterica serovar Typhimurium [Hou 2019]
- S88L (naturally occuring mutation of trmD, the mutation confers thermal lability to the enzyme with a minor effect. The mutation decreases the catalytic efficiency of the enzyme to 1% of wild-type activity at permissive temperature. At nonpermissive temperature, it renders further deterioration of activity to 0.1%. These changes are accompanied by losses of both the quantity and quality of tRNA methylation, leading to the potential of cellular pleiotropic effects); Escherichia coli [Masuda 2013]
- T263I (site-directed mutagenesis, the mutation does not affect the enzyme); Homo sapiens [Christian 2013]
- V192A (inactive mutant enzyme); Escherichia coli [Elkins 2003]
- V21C/C301S/C308S/K314C/C326S (site-directed mutagenesis); Pyrococcus abyssi [Wang 2016]
- W131A (Km/Vmax for tRNA is 1.3fold higher than wild-type value); Escherichia coli [Elkins 2003]
- W207A (inactive mutant enzyme); Escherichia coli [Elkins 2003]
- W207F (Km/Vmax for tRNA is 4fold higher than wild-type value); Escherichia coli [Elkins 2003]
- W207H (Km/Vmax for tRNA is 5.6fold higher than wild-type value); Escherichia coli [Elkins 2003]
- Y136A (Km/Vmax for tRNA is 7.3fold higher than wild-type value); Escherichia coli [Elkins 2003]
- Y176A (kcat/Km for guanine37 in Methanocaldococcus jannaschii tRNACys is 5% of the wild-type value); Methanocaldococcus jannaschii [Christian 2006]
- Y177A (site-directed mutagenesis, the mutant shows altered single turnover kinetics compared to the wild-type enzyme); Methanocaldococcus jannaschii [Christian 2010b]
- Y177F (site-directed mutagenesis, the mutant shows altered single turnover kinetics compared to the wild-type enzyme); Methanocaldococcus jannaschii [Christian 2010b]
- Y318A (site-directed mutagenesis, substrate binding compared to wild-type enzyme); Pyrococcus abyssi [Wang 2017]

Subunits:
- Trm5 features the Rossmann fold; Methanocaldococcus jannaschii [Christian 2010a]
- backbone NMR resonance assignments for the full length TrmD protein of Pseudomonas aeruginosa and secondary structure analysis; Pseudomonas aeruginosa [Li 2019a]
- enzyme structure analysis, the 38.5-kDa protein is composed of three domains: D1 (M1-P60), D2 (N70-S162) and D3 (K163-S333) D1 and D2 are connected through an interdomain linker (M61-K69), overview; Pyrococcus abyssi [Wang 2016]
- enzyme structures of apo- and binary tRNA-free forms, and of ternary complex including AdoMet, molecular dynamic analysis, simulations and modelling, overview. Molecular mechanics Poisson-Boltzmann surface area (MMPBSA) method; Haemophilus influenzae [Christian 2016]
- in both monomeric chains of TrmD, AdoMet is bound in the N-terminal domain to the deep cleft of a trefoil knot fold, which is a topological knot that involves three crossings of the protein backbone through a loop, the trefoil knot in TrmD is shown to be required for methyl transfer, knot structure and function, overview. The trefoil knot of TrmD is required for the catalytic mechanism in three ways; Escherichia coli, Salmonella enterica subsp. enterica serovar Typhimurium, Haemophilus influenzae [Hou 2017]
- knot structures, domain arrangements, subunit structures and reaction mechanisms of tRNA methyltransferases with a SPOUT fold, overview; Aquifex aeolicus, Escherichia coli, Haemophilus influenzae [Hori 2017]
- substrate interactions with the catalytic region in the PaTrm5a-tRNAPhe-SAH ternary complex, overview; Pyrococcus abyssi [Wang 2017]
- the PaTrm5b protein displays an open conformation; Pyrococcus abyssi [Wu 2017]
- the PaTrmD monomer is formed by an N-terminal domain (NTD) that adopts a alpha/beta fold (residues 5-165) and a mostly helical C-terminal domain (CTD) spanning residues 178-250. These two domains are connected by a linker spanning residues 166-177 that acts as a lid covering up the active site; Pseudomonas aeruginosa [Jaroensuk 2019]
- three-dimensional enzyme model, overview; Homo sapiens [Powell 2015]
- without the knot, as found in the crystal structure of Aquifex aeolicus TrmD, AdoMet cannot bend and can only exist in the open shape. Without being in the bent shape, AdoMet is be positioned in a spatial geometry incompatible with the position of the G37 base and unfavorable for methyl transfer. The m1G37 methylation by TrmD does not need any other prior modification, aminoacylation, or even CCA addition to tRNA; Aquifex aeolicus [Hou 2017]
- x * 38500, recombinant N-terminally His6-tagged enzyme, SDS-PAGE; Pyrococcus abyssi [Wang 2016]
- x * 42000, SDS-PAGE; Methanocaldococcus jannaschii [Christian 2004]
- dimer; Haemophilus influenzae, Escherichia coli [Ahn 2003, Sakaguchi 2014]
- dimer (2 * 30586, calculated from sequence); Escherichia coli [Brule 2004]
- dimer (2 * 32000); Streptococcus pneumoniae [O'Dwyer 2004]
- dimer (TrmD features a trefoil-knot active-site structure); Escherichia coli [Christian 2010a]
- dimer (TrmD is an obligated homodimer that places each active site at the dimer interface); Aquifex aeolicus, Escherichia coli, Salmonella enterica subsp. enterica serovar Typhimurium, Haemophilus influenzae [Hou 2017]
- dimer (crystal structure analysis); Mycobacteroides abscessus [Whitehouse 2019]
- dimer (deep-trefoil knot structure); Haemophilus influenzae, Escherichia coli [Goto-Ito 2017]
- dimer (each monomer consists of a C-terminal domain connected by a flexible linker to an N-terminal AdoMet-binding domain); Escherichia coli [Elkins 2003]
- dimer (enzyme TrmD comprises two domains with the N-terminal domain binding to the S-adenosyl-L-methionine (SAM) cofactor and the C-terminal domain critical for tRNA binding. Bacterial TrmD is functional as a dimer); Pseudomonas aeruginosa [Li 2019a]
- dimer (may be the functional form); Aquifex aeolicus [Liu 2003]
- homodimer; Thermotoga maritima [Ito 2015]
- homodimer (TrmD exists as an obligate homodimer, with each subunit featuring an N-terminal domain (residues 1-159), a flexible linker (residues 160-169), and a C-terminal domain (residues 170-250), the active site is built between the N-terminal domain of one subunit and the flexible linker and the C-terminal domain of the other); Escherichia coli [Masuda 2013]
- homodimer (analysis of PaTrmD-SAM structure showing the dimer architecture and SAM-binding active site, overview); Pseudomonas aeruginosa [Jaroensuk 2019]
- homodimer (enzyme TrmD consists of the N-terminal domain (residues 1-160) and the C-terminal domain (residues 169-246), and the interdomain linker of residues 161-168 is disordered in the tRNA-free structures); Haemophilus influenzae [Ito 2015]
- monomer (1 * 60500, SDS-PAGE); Homo sapiens [Brule 2004]
- monomer (Rossmann fold structure); Methanocaldococcus jannaschii, Pyrococcus abyssi [Goto-Ito 2017]

Enzyme: EC 2.1.1.228: tRNA (guanine37-N1)-methyltransferase.

References:
[Brule 2004] Brule, H.; Elliott, M.; Redlak, M.; Zehner, Z.E.; Holmes, W.M. Isolation and characterization of the human tRNA-(N1G37) methyltransferase (TRM5) and comparison to the Escherichia coli TrmD protein (2004), Biochemistry, 43, 9243-9255.
[Ahn 2003] Ahn, H.J.; Kim, H.W.; Yoon, H.J.; Lee, B.I.; Suh, S.W.; Yang, J.K. Crystal structure of tRNA(m1G37)methyltransferase: insights into tRNA recognition (2003), EMBO J., 22, 2593-2603.
[O'Dwyer 2004] O'Dwyer, K.; Watts, J.M.; Biswas, S.; Ambrad, J.; Barber, M.; Brule, H.; Petit, C.; Holmes, D.J.; Zalacain, M.; Holmes, W.M. Characterization of Streptococcus pneumoniae TrmD, a tRNA methyltransferase essential for growth (2004), J. Bacteriol., 186, 2346-2354.
[Christian 2004] Christian, T.; Evilia, C.; Williams, S.; Hou, Y.M. Distinct origins of tRNA(m1G37) methyltransferase (2004), J. Mol. Biol., 339, 707-719.
[Lee 2007] Lee, C.; Kramer, G.; Graham, D.E.; Appling, D.R. Yeast mitochondrial initiator tRNA is methylated at guanosine 37 by the Trm5-encoded tRNA (guanine-N1-)-methyltransferase (2007), J. Biol. Chem., 282, 27744-27753.
[Christian 2006] Christian, T.; Evilia, C.; Hou, Y.M. Catalysis by the second class of tRNA(m1G37) methyl transferase requires a conserved proline (2006), Biochemistry, 45, 7463-7473.
[Toyooka 2008] Toyooka, T.; Awai, T.; Kanai, T.; Imanaka, T.; Hori, H. Stabilization of tRNA (mG37) methyltransferase [TrmD] from Aquifex aeolicus by an intersubunit disulfide bond formation (2008), Genes Cells, 13, 807-816.
[Elkins 2003] Elkins, P.A.; Watts, J.M.; Zalacain, M.; van Thiel, A.; Vitazka, P.R.; Redlak, M.; Andraos-Selim, C.; Rastinejad, F.; Holmes, W.M. Insights into catalysis by a knotted TrmD tRNA methyltransferase (2003), J. Mol. Biol., 333, 931-949.
[Liu 2003] Liu, J.; Wang, W.; Shin, D.H.; Yokota, H.; Kim, R., Kim, S.H. Crystal structure of tRNA (m1G37) methyltransferase from Aquifex aeolicus at 2.6 A resolution: a novel methyltransferase fold (2003), Proteins, 53, 326-328.
[Christian 2010a] Christian, T.; Lahoud, G.; Liu, C.; Hou, Y.M. Control of catalytic cycle by a pair of analogous tRNA modification enzymes (2010), J. Mol. Biol., 400, 204-217.
[Christian 2010b] Christian, T.; Lahoud, G.; Liu, C.; Hoffmann, K.; Perona, J.J.; Hou, Y.M. Mechanism of N-methylation by the tRNA m1G37 methyltransferase Trm5 (2010), RNA, 16, 2484-2492.
[Powell 2015] Powell, C.A.; Kopajtich, R.; DSouza, A.R.; Rorbach, J.; Kremer, L.S.; Husain, R.A.; Dallabona, C.; Donnini, C.; Alston, C.L.; Griffin, H.; Pyle, A.; Chinnery, P.F.; Strom, T.M.; Meitinger, T.; Rodenburg, R.J.; Schottmann, G.; Schuelke, M.; Romain, N.; Haller, R.G.; Ferrero, I.; Haack, T.B.; Taylor, R.W.; Pr, P.r.o. TRMT5 mutations cause a defect in post-transcriptional modification of mitochondrial tRNA associated with multiple respiratory-chain deficiencies (2015), Am. J. Hum. Genet., 97, 319-328.
[Sakaguchi 2014] Sakaguchi, R.; Lahoud, G.; Christian, T.; Gamper, H.; Hou, Y.M. A divalent metal ion-dependent N1-methyl transfer to G37-tRNA (2014), Chem. Biol., 21, 1351-1360.
[Masuda 2013] Masuda, I.; Sakaguchi, R.; Liu, C.; Gamper, H.; Hou, Y.M. The temperature sensitivity of a mutation in the essential tRNA modification enzyme tRNA methyltransferase D (TrmD) (2013), J. Biol. Chem., 288, 28987-28996.
[Ito 2015] Ito, T.; Masuda, I.; Yoshida, K.; Goto-Ito, S.; Sekine, S.; Suh, S.W.; Hou, Y.M.; Yokoyama, S. Structural basis for methyl-donor-dependent and sequence-specific binding to tRNA substrates by knotted methyltransferase TrmD (2015), Proc. Natl. Acad. Sci. USA, 112, E4197-E4205.
[Christian 2013] Christian, T.; Gamper, H.; Hou, Y.M. Conservation of structure and mechanism by Trm5 enzymes (2013), RNA, 19, 1192-1199.
[Paris 2013] Paris, Z.; Horakova, E.; Rubio, M.A.; Sample, P.; Fleming, I.M.; Armocida, S.; Lukes, J.; Alfonzo, J.D. The T. brucei TRM5 methyltransferase plays an essential role in mitochondrial protein synthesis and function (2013), RNA, 19, 649-658.
[Wu 2017] Wu, J.; Jia, Q.; Wu, S.; Zeng, H.; Sun, Y.; Wang, C.; Ge, R.; Xie, W. The crystal structure of the Pyrococcus abyssi mono-functional methyltransferase PaTrm5b (2017), Biochem. Biophys. Res. Commun., 493, 240-245 .
[Li 2019a] Li, Y.; Zhong, W.; Koay, A.Z.; Ng, H.Q.; Nah, Q.; Wong, Y.H.; Hill, J.; Lescar, J.; Dedon, P.C.; Kang, C. Backbone resonance assignment for the full length tRNA-(N1G37) methyltransferase of Pseudomonas aeruginosa (2019), Biomol. NMR Assign., 13, 327-332 .
[Goto-Ito 2017] Goto-Ito, S.; Ito, T.; Yokoyama, S. Trm5 and TrmD two enzymes from distinct origins catalyze the identical tRNA modification, m1G37 (2017), Biomolecules, 7, 32 .
[Hori 2017] Hori, H. Transfer RNA methyltransferases with a SpoU-TrmD (SPOUT) fold and their modified nucleosides in tRNA (2017), Biomolecules, 7, E23 .
[Hou 2017] Hou, Y.; Matsubara, R.; Takase, R.; Masuda, I.; Sulkowska, J. TrmD A methyl transferase for tRNA methylation with m1G37 (2017), Enzymes, 41, 89-115 .
[Hou 2019] Hou, Y.; Masuda, I.; Gamper, H. Codon-specific translation by m1G37 methylation of tRNA (2019), Front. Genet., 10, 713 .
[Zhou 2018] Zhou, M.; Xue, L.; Chen, Y.; Li, H.; He, Q.; Wang, B.; Meng, F.; Wang, M.; Guan, M.X. A hypertension-associated mitochondrial DNA mutation introduces an m1G37 modification into tRNAMet, altering its structure and function (2018), J. Biol. Chem., 293, 1425-1438 .
[Whitehouse 2019] Whitehouse, A.J.; Thomas, S.E.; Brown, K.P.; Fanourakis, A.; Chan, D.S.; Libardo, M.D.J.; Mendes, V.; Boshoff, H.I.M.; Floto, R.A.; Abell, C.; Blundell, T.L.; Coyne, A.G. Development of inhibitors against Mycobacterium abscessus tRNA (m1G37) methyltransferase (TrmD) using fragment-based approaches (2019), J. Med. Chem., 62, 7210-7232 .
[Christian 2016] Christian, T.; Sakaguchi, R.; Perlinska, A.; Lahoud, G.; Ito, T.; Taylor, E.; Yokoyama, S.; Sulkowska, J.; Hou, Y. Methyl transfer by substrate signaling from a knotted protein fold (2016), Nat. Struct. Mol. Biol., 23, 941-948 .
[Jin 2019] Jin, X.; Lv, Z.; Gao, J.; Zhang, R.; Zheng, T.; Yin, P.; Li, D.; Peng, L.; Cao, X.; Qin, Y.; Persson, S.; Zheng, B.; Chen, P. AtTrm5a catalyses 1-methylguanosine and 1-methylinosine formation on tRNAs and is important for vegetative and reproductive growth in Arabidopsis thaliana (2019), Nucleic Acids Res., 47, 883-898 .
[Urbonavicius 2016] Urbonavicius, J.; Rutkiene, R.; Lopato, A.; Tauraite, D.; Stankeviciute, J.; Aucynaite, A.; Kaliniene, L.; van Tilbeurgh, H.; Meskys, R. Evolution of tRNAPhe imG2 methyltransferases involved in the biosynthesis of wyosine derivatives in Archaea (2016), RNA, 22, 1871-1883 .
[Jaroensuk 2019] Jaroensuk, J.; Wong, Y.H.; Zhong, W.; Liew, C.W.; Maenpuen, S.; Sahili, A.E.; Atichartpongkul, S.; Chionh, Y.H.; Nah, Q.; Thongdee, N.; McBee, M.E.; Prestwich, E.G.; DeMott, M.S.; Chaiyen, P.; Mongkolsuk, S.; Dedon, P.C.; Lescar, J.; Fuangthong, M. Crystal structure and catalytic mechanism of the essential m1G37 tRNA methyltransferase TrmD from Pseudomonas aeruginosa (2019), RNA, 25, 1481-1496 .
[Wang 2017] Wang, C.; Jia, Q.; Zeng, J.; Chen, R.; Xie, W. Structural insight into the methyltransfer mechanism of the bifunctional Trm5 (2017), Sci. Adv., 3, e1700195 .
[Wang 2016] Wang, C.; Jia, Q.; Chen, R.; Wei, Y.; Li, J.; Ma, J.; Xie, W. Crystal structures of the bifunctional tRNA methyltransferase Trm5a (2016), Sci. Rep., 6, 33553 .